Organism: Homo sapiens
Source: CollecTRI2 (part 4 of 4)
Regulator class: DNA-binding transcription factor
Content: signed links from curated resources and from text mining of abstracts (ExTRI2); counts in brackets are statements of an increase or a decrease

Repressed targets, continued:
- PAOX: ExTRI2 (0 up, 2 down); PMID 35886868
- PARP1: ExTRI2; PMID 37012401, 21779467, 29555554
- PCSK9 (proprotein convertase subtilisin/kexin type 9): ExTRI2 (2 up, 4 down); PMID 31085239, 37030661, 32739470
- PDCD4: ExTRI2 (1 up, 1 down); PMID 19264808, 26026468
- PDE3A: ExTRI2 (0 up, 2 down); PMID 6096994
- PFKP: ExTRI2; PMID 34751415
- PGP: ExTRI2 (1 up, 1 down); PMID 16925584
- PIK3R1: ExTRI2 (1 up, 1 down); PMID 14750165, 30831289, 11507039, 27178332
- PIP: ExTRI2 (1 up, 1 down); PMID 22817771, 2626033, 27293986
- PLAU: ExTRI2 (2 up, 2 down); PMID 25728938, 15131040, 8616826, 3386280
- PLB1: ExTRI2; PMID 34803163
- PLN: ExTRI2; PMID 29723269
- PLXNB3: ExTRI2; PMID 36857181
- PPARA: ExTRI2, NTNU Curated (1 up, 7 down); PMID 16144913, 16226051, 29134746, 35698449, 12242035, 27757837, 27628953, 19920214
- PPARG: ExTRI2, TFactS, SIGNOR, DoRothEA_A (4 up, 10 down); PMID 16144913, 22710028, 35698449, 32976570, 21293475, 15068509, 24114184, 37858840 and 4 more
- PRAP1: ExTRI2 (1 up, 1 down); PMID 20547205, 17407600
- PRDM1: ExTRI2 (1 up, 1 down); PMID 18354204, 19433448
- PRKAA1 (protein kinase AMP-activated catalytic subunit alpha 1): ExTRI2 (1 up, 1 down); PMID 32853745, 21852563
- PRKAA2: ExTRI2 (1 up, 2 down); PMID 34298826, 26374855, 24856932
- PRKCD: ExTRI2; PMID 32234386
- PRKD3: ExTRI2 (0 up, 3 down); PMID 25852060
- PROM1: ExTRI2 (1 up, 1 down); PMID 24142535, 33407744
- PROS1: ExTRI2, GEREDB (1 up, 5 down); PMID 20200160, 29777335
- PRRT2 (proline rich transmembrane protein 2): ExTRI2 (1 up, 1 down); PMID 8662863, 3084390, 18215419
- PRRX1: ExTRI2; PMID 27714847
- PSAT1: ExTRI2 (0 up, 3 down); PMID 29216929
- PTEN: ExTRI2 (6 up, 6 down); PMID 19264808, 21468554, 30584245, 37276925, 24844349, 21990315, 15475931, 14689303 and 1 more
- PTMA: TRRUST, TFactS, DoRothEA_A (0 up, 2 down); PMID 12149645
- PTPA: ExTRI2 (0 up, 2 down); PMID 26111662
- PTPRA: ExTRI2; PMID 26111662
- PTPRG: ExTRI2, DoRothEA_A (0 up, 3 down); PMID 18414489, 10769629, 12553013
- PTPRO: ExTRI2, NTNU Curated (1 up, 1 down); PMID 19095770, 22821478
- PTRH2: ExTRI2; PMID 25211327
- PVR: ExTRI2; PMID 31372841
- RAB27B: ExTRI2; PMID 31002890
- RABEP2: ExTRI2 (2 up, 1 down); PMID 12782587
- RAC2: ExTRI2; PMID 35368753
- RAI2: ExTRI2; PMID 25716347
- RANBP3L: ExTRI2; PMID 36672708
- RASAL2: ExTRI2; PMID 25384218
- RBBP8: ExTRI2; PMID 33419253, 18171986
- RBM38: ExTRI2; PMID 25881544
- RBP1: ExTRI2; PMID 27354813
- REL: ExTRI2; PMID 18037997
- RELA: ExTRI2 (1 up, 2 down); PMID 10840033, 8809181
- RELB: ExTRI2, HTRI, GEREDB (0 up, 2 down); PMID 20034404, 19433448, 17369819
- RICTOR (RPTOR independent companion of MTOR complex 2): ExTRI2; PMID 30753873, 25283550
- RMST: ExTRI2; PMID 31319040
- RPRM: ExTRI2, NTNU Curated (0 up, 4 down); PMID 19917725, 28809778
- RPS14: ExTRI2; PMID 34261921
- RRAS2: ExTRI2 (1 up, 2 down); PMID 19047159
- RRM2: ExTRI2 (2 up, 3 down); PMID 36997866, 25213022, 33536192, 18714348
- RUNX1 (RUNX family transcription factor 1): ExTRI2; PMID 32572167
- RUNX1T1: ExTRI2 (1 up, 2 down); PMID 34264479
- S100A7: ExTRI2 (0 up, 2 down); PMID 33557316, 17009105, 25622979, 30137688, 23535840
- SCGB1A1: ExTRI2; PMID 2365051, 29593031
- SCN10A: ExTRI2, SIGNOR (0 up, 4 down); PMID 22169964, 22371119
- SCN11A: ExTRI2, SIGNOR (0 up, 3 down); PMID 22169964
- SCN1A: ExTRI2, SIGNOR (0 up, 3 down); PMID 22169964
- SCN5A (sodium voltage-gated channel alpha subunit 5): SIGNOR (0 up, 3 down); PMID 24493753
- SCNN1B: ExTRI2 (0 up, 2 down); PMID 36950692
- SDC1: ExTRI2 (0 up, 5 down); PMID 30978702, 16636895
- SDC4: ExTRI2; PMID 16636895, 19383343
- SDCBP: ExTRI2 (0 up, 3 down); PMID 23533663, 29545966
- SDHA: ExTRI2; PMID 22257560
- SELE: ExTRI2 (4 up, 5 down); PMID 12239089, 11997270, 11948013, 12020745, 9094987, 8690801
- SERPINE2: ExTRI2; PMID 19584287, 18714348
- SERPINF1: ExTRI2; PMID 16777976
- SFPQ: ExTRI2; PMID 32234386
- SFRP2: ExTRI2; PMID 10893236
- SH3BP5: ExTRI2 (0 up, 3 down); PMID 31487267
- SHMT2: ExTRI2; PMID 27666119
- SIX1: ExTRI2 (1 up, 1 down); PMID 32572167, 21810550
- SKP2: ExTRI2 (0 up, 2 down); PMID 21598989, 24443386, 16024059
- SLC10A1: ExTRI2 (1 up, 3 down); PMID 14684617, 31400761, 16606610
- SLC1A3: ExTRI2; PMID 27471194
- SLC1A5: ExTRI2 (1 up, 1 down); PMID 37873453, 25683269
- SLC23A2: ExTRI2; PMID 30902760
- SLC25A14: ExTRI2; PMID 22615145
- SLC2A1: ExTRI2 (1 up, 1 down); PMID 26446203, 25436982, 36241702
- SLC34A1: ExTRI2 (0 up, 6 down); PMID 25608964, 27194721
- SLC34A3: ExTRI2; PMID 27194721
- SLCO1A2: ExTRI2; PMID 16606610
- SLCO1B1: ExTRI2, GEREDB; PMID 15456840, 16606610
- SMAD3: ExTRI2; PMID 11555647
- SMN1: ExTRI2; PMID 11555647
- SNAI2: ExTRI2, SIGNOR, NTNU Curated (2 up, 23 down); PMID 18588516, 20101232, 24704855, 19237579, 21177063, 36384125, 25505196, 18550773 and 6 more
- SNCA: ExTRI2; PMID 38137503
- SNHG3: ExTRI2; PMID 31062358
- SOAT1: ExTRI2; PMID 16835370
- SOD1: ExTRI2 (1 up, 1 down); PMID 12881205
- SOX10: ExTRI2; PMID 37406289
- SOX9: ExTRI2 (1 up, 1 down); PMID 28507152, 12508230, 20153744, 32140723, 13678390
- SPAG5: ExTRI2; PMID 33230261, 32633764
- SPDEF: ExTRI2 (1 up, 1 down); PMID 23764000, 28468594, 19505923
- SPRED1: ExTRI2; PMID 29685157
- SREBF1: ExTRI2, NTNU Curated (1 up, 5 down); PMID 24277692, 22564979, 35865386, 31085239, 23142364
- SRGN: ExTRI2; PMID 29842969
- SSX2: ExTRI2; PMID 22344619
- ST6GALNAC2: ExTRI2; PMID 24520024
- ST8SIA1 (ST8 alpha-N-acetyl-neuraminide alpha-2,8-sialyltransferase 1): ExTRI2 (2 up, 1 down); PMID 23626833, 20889649
- STAR: ExTRI2, GEREDB (1 up, 3 down); PMID 11500981, 17673513, 31678557, 29435998
- STAT5A: ExTRI2, TFactS, DoRothEA_A (1 up, 3 down); PMID 15976008, 11682624, 18779318, 19920132, 29594259, 23404106
- STEAP1: ExTRI2; PMID 23060075
- STK11 (serine/threonine kinase 11): ExTRI2, NTNU Curated (0 up, 5 down); PMID 21689749, 22226967, 27665370
- STRA8: ExTRI2 (1 up, 1 down); PMID 32302290
- STYK1: ExTRI2 (0 up, 2 down); PMID 17415682
- SUMF1: ExTRI2 (1 up, 1 down); PMID 35423539
- SUV39H2 (SUV39H2 histone lysine methyltransferase): ExTRI2; PMID 28577282
- TAC1: ExTRI2; PMID 36032728
- TAGLN: ExTRI2 (0 up, 2 down); PMID 27871850
- TAGLN2: ExTRI2; PMID 31144206
- TAT: ExTRI2; PMID 19886840
- TCF4: ExTRI2; PMID 20603605
- TET2: ExTRI2 (1 up, 2 down); PMID 32105160, 34929447
- TFPI: ExTRI2 (2 up, 5 down); PMID 24785473, 26999742, 26999003, 17029634
- TFRC: ExTRI2 (1 up, 4 down); PMID 31173262, 35613689
- TGFBR2: ExTRI2 (1 up, 4 down); PMID 16827122, 14760070, 17261761
- THBS1: ExTRI2 (1 up, 1 down); PMID 22024541, 19391135
- THRA: ExTRI2; PMID 34930399
- THRB: ExTRI2; PMID 27035558
- TIMP4: ExTRI2, GEREDB, NTNU Curated (1 up, 1 down); PMID 15273280, 20564221
- TK1: ExTRI2; PMID 1433372
- TLR4: ExTRI2 (1 up, 2 down); PMID 24621334
- TLR9: ExTRI2 (0 up, 3 down); PMID 21607583, 23752229
- TMEM26 (transmembrane protein 26): ExTRI2 (1 up, 1 down); PMID 27224909
- TNFAIP2: ExTRI2; PMID 32234386
- TNFAIP3: ExTRI2; PMID 17297453
- TNFRSF12A: ExTRI2; PMID 30301189, 18505918
- TNFSF13: ExTRI2; PMID 32671412
- TNK2: ExTRI2; PMID 23208506
- TOP2A: ExTRI2 (2 up, 2 down); PMID 36997866, 30038716, 24995112, 22706628, 24072219, 21725655, 18340528
- TP53: ExTRI2, TRRUST, DoRothEA_A (13 up, 12 down); PMID 17681750, 26909605, 28388558, 24283290, 22787161, 34662680, 30115961, 22213398 and 24 more
- TP63: ExTRI2; PMID 14998922, 23250869
- TPH1: ExTRI2; PMID 15820717
- TSC2: ExTRI2; PMID 29513571
- TSC22D3: ExTRI2, NTNU Curated, DoRothEA_A (0 up, 4 down); PMID 15336700, 23183181
- TSHB: GEREDB; PMID 18653622
- TSPAN13: ExTRI2 (1 up, 1 down); PMID 15958618
- TSPO: ExTRI2; PMID 23967175
- TTR: ExTRI2 (2 up, 1 down); PMID 23860318, 16315174
- TXNIP: ExTRI2 (1 up, 3 down); PMID 29524408, 34614512, 30181873
- TYMP: ExTRI2 (0 up, 2 down); PMID 9832053, 25960662
- UBASH3B: ExTRI2; PMID 29492198
- UBE2I: ExTRI2, NTNU Curated (3 up, 4 down); PMID 24086615, 28150190
- UCP2: ExTRI2 (1 up, 1 down); PMID 19920214, 23871935
- UCP3: ExTRI2; PMID 27983991
- UGT1A1: ExTRI2 (2 up, 4 down); PMID 23714156, 24879639, 32983995, 27496708, 27899892, 31485577
- USP15: ExTRI2; PMID 37012401
- USP9X: ExTRI2 (1 up, 1 down); PMID 28469783
- UVRAG: ExTRI2; PMID 31455760
- VEGFC: ExTRI2, GEREDB (1 up, 4 down); PMID 20819530, 31277414, 29423105
- VIM: ExTRI2 (2 up, 4 down); PMID 36522098, 24802135, 24222765, 9592198, 26407941
- WDR43: ExTRI2; PMID 34803163
- WIF1: ExTRI2 (2 up, 1 down); PMID 21515334, 31959227
- WNK4: NTNU Curated; PMID 20943203
- WNT11: ExTRI2; PMID 22445810
- WNT16 (Wnt family member 16): ExTRI2 (1 up, 1 down); PMID 26451596
- WNT5B: ExTRI2 (0 up, 3 down); PMID 34906330
- XPO1 (exportin 1): ExTRI2; PMID 29981820
- YPEL3: ExTRI2 (0 up, 2 down); PMID 21671470
- ZBTB16: ExTRI2 (1 up, 1 down); PMID 37999919, 37902007
- ZDHHC22: ExTRI2; PMID 35541896
- ZFP82: ExTRI2; PMID 25360542
- ZNF366: ExTRI2; PMID 25663546
- ZNF496: ExTRI2; PMID 30012466

Targets with no sign in the literature, given a positive sign by the database's default rules (422):
- ABCA3: ExTRI2; PMID 15345050
- ABCB10: HTRI; PMID 20034404
- ABCC1: ExTRI2; PMID 20380160
- ABL1: ExTRI2; PMID 20234815
- ACACA: ExTRI2; PMID 28490809
- ACP3 (acid phosphatase 3): GEREDB; PMID 11280747
- ACSM3: ExTRI2; PMID 16361355
- ACTA1: ExTRI2; PMID 30535478
- ACTA2: ExTRI2; PMID 31476440
- ACTB: ExTRI2; PMID 18714348
- ACTN2: ExTRI2; PMID 22962310
- ADAM17: ExTRI2; PMID 31952790
- ADAM22: ExTRI2; PMID 22072566
- ADCY7: ExTRI2; PMID 30831289
- ADCY9: ExTRI2; PMID 30831289
- ADRM1: ExTRI2; PMID 31669266
- AFMID: IntAct; PMID 25453901
- AGL: HTRI; PMID 20034404
- AIMP1: ExTRI2; PMID 25132647
- AIRE: ExTRI2; PMID 26999605
- AKAP13: ExTRI2; PMID 11696353
- ALOX15: ExTRI2; PMID 22186873
- AMN: ExTRI2; PMID 37215091
- ANGPT2: ExTRI2; PMID 29724581
- ANGPT4: ExTRI2; PMID 11309342
- ANGPTL4: DoRothEA_A
- ANKRD1: ExTRI2; PMID 38141931
- ANKRD30A: ExTRI2, GEREDB; PMID 18041742
- APOA5: ExTRI2; PMID 29263093
- APP (amyloid beta precursor protein): ExTRI2; PMID 24944795
- APRT: HTRI; PMID 20034404
- ARID5B: HTRI, DoRothEA_A; PMID 20034404
- ARL6IP5: ExTRI2; PMID 15799245
- ARNT: ExTRI2; PMID 22127542
- ARSH: ExTRI2; PMID 12796397
- ATAD3B: ExTRI2; PMID 23818839
- ATG13: ExTRI2; PMID 34388457
- ATOH1 (atonal bHLH transcription factor 1): ExTRI2; PMID 24066662
- ATP1B3: ExTRI2; PMID 36232400
- ATP2B1: DoRothEA_A
- ATP2B2: DoRothEA_A
- AZIN1: ExTRI2; PMID 30463022
- B4GALNT2 (beta-1,4-N-acetyl-galactosaminyltransferase 2 (SID blood group)): DoRothEA_A
- BACE2: ExTRI2; PMID 12611455
- BAMBI (BMP and activin membrane bound inhibitor): ExTRI2; PMID 29423105
- BCL11B: ExTRI2; PMID 35563322
- BCL3: ExTRI2; PMID 26515727
- BCL6: ExTRI2; PMID 15488654
- BCL9: HTRI, DoRothEA_A; PMID 19376833
- BIRC3: ExTRI2; PMID 22083956, 21152357
- BTRC: ExTRI2; PMID 26990689
- BUB1: ExTRI2; PMID 24072219
- CAD (carbamoyl-phosphate synthetase 2, aspartate transcarbamylase, and dihydroorotase): HTRI, TFactS, DoRothEA_A; PMID 12746293
- CALCA: ExTRI2; PMID 23047698, 22319644
- CALD1: ExTRI2; PMID 26657294
- CAMK2B: ExTRI2; PMID 37240356
- CAND1: ExTRI2; PMID 36292029
- CAPS: ExTRI2; PMID 25878567
- CASP12: ExTRI2; PMID 19447924
- CASP4: ExTRI2; PMID 23542418
- CAST: ExTRI2; PMID 16524385
- CAV2 (caveolin 2): GEREDB, DoRothEA_A; PMID 12711000, 12138116, 18414489
- CCL11: HTRI; PMID 20034404
- CCL23: ExTRI2; PMID 34050704
- CCN1 (cellular communication network factor 1): GEREDB, NTNU Curated; PMID 11356703, 11840342
- CCS: ExTRI2; PMID 38187458
- CCT6B: HTRI, DoRothEA_A; PMID 20034404
- CD2 (CD2 molecule): ExTRI2; PMID 34552089
- CD36: ExTRI2; PMID 31592200
- CDH13: ExTRI2; PMID 19799609
- CDK11B: ExTRI2; PMID 25106495
- CDX2: ExTRI2; PMID 23133598
- CEACAM3: HTRI, DoRothEA_A; PMID 20034404
- CEACAM5: ExTRI2; PMID 32234386
- CGA: ExTRI2, TFactS; PMID 17947360
- CHDH: ExTRI2; PMID 17975144
- CHIC1: ExTRI2; PMID 16624676
- CHKA (choline kinase alpha): ExTRI2; PMID 24556997
- CIZ1: ExTRI2; PMID 17108141
- CLASRP: HTRI; PMID 20034404
- CLCA1: ExTRI2; PMID 16731779
- CLCA3P: ExTRI2; PMID 16731779
- CLDN5: ExTRI2; PMID 24846172, 26784014
- CLDN7: ExTRI2; PMID 25351113
- CNBP: ExTRI2; PMID 34225017
- COL11A1 (collagen type XI alpha 1 chain): ExTRI2; PMID 37292598
- COL1A1: ExTRI2; PMID 29781507, 15579432
- COX4I1: ExTRI2; PMID 32546662
- COX7A2L: ExTRI2; PMID 26059153
- CRB3: ExTRI2; PMID 31087799
- CREBBP: ExTRI2; PMID 25173957
- CRYZ: TFactS, DoRothEA_A
- CSK: TFactS
- CSTA (cystatin A): ExTRI2; PMID 31926189
- CUEDC1: ExTRI2; PMID 30145202
- CXADR: ExTRI2; PMID 21389059
- CXCL13: ExTRI2; PMID 28801669
- CXCL3 (C-X-C motif chemokine ligand 3): ExTRI2; PMID 18468914, 23025258
- CXCR3: ExTRI2; PMID 17339440
- CYC1: ExTRI2; PMID 31149728
- DCPH1: ExTRI2; PMID 31504407
- DDIT4: ExTRI2; PMID 32064044, 32234386
- DEK: ExTRI2; PMID 23071688
- DFFB: TFactS
- DLL1: ExTRI2; PMID 30442981, 35216398
- DMXL2: ExTRI2; PMID 26093085
- DNTTIP2: ExTRI2; PMID 15047147
- DRD2: ExTRI2; PMID 19252821
- EBAG9 (estrogen receptor binding site associated antigen 9): ExTRI2, DoRothEA_A; PMID 10873660, 15231680, 27527851
- ECM1: HTRI; PMID 20034404
- EDN3: HTRI, DoRothEA_A; PMID 20034404
- EED: ExTRI2; PMID 22184065
- EIF2A: ExTRI2; PMID 8327497
- EIF3F: ExTRI2; PMID 30573685
- EIF4E: ExTRI2; PMID 8327497
- EIF5B: NTNU Curated; PMID 21180879
- ESRP1: ExTRI2; PMID 35887187
- ESRP2: ExTRI2; PMID 35887187
- F5: GEREDB; PMID 15296482
- FADS3: ExTRI2; PMID 30400035
- FAM209B: ExTRI2; PMID 37867507
- FAN1: ExTRI2; PMID 24072219
- FANCI: ExTRI2; PMID 24072219
- FAS: ExTRI2, NTNU Curated; PMID 22888145, 14600092, 16103877
- FBLN2: HTRI, DoRothEA_A; PMID 20034404
- FBP1: ExTRI2; PMID 31636386
- FBXO45: ExTRI2; PMID 16012741
- FFAR4: ExTRI2; PMID 30795784
- FGB: ExTRI2; PMID 23786776
- FGF17 (fibroblast growth factor 17): ExTRI2; PMID 18310279
- FGFBP1: ExTRI2; PMID 18714348
- FHL2: ExTRI2, NTNU Curated; PMID 22902638
- FKBP5: ExTRI2; PMID 26427651
- FKBPL (FKBP prolyl isomerase like): ExTRI2; PMID 20103631
- FMO5: ExTRI2; PMID 15084249
- G6PC1: ExTRI2; PMID 28490809
- GADD45A: TFactS
- GADD45G (growth arrest and DNA damage inducible gamma): DoRothEA_A
- GALNS (galactosamine (N-acetyl)-6-sulfatase): NTNU Curated; PMID 21180879
- GATA4 (GATA binding protein 4): ExTRI2; PMID 21566084
- GATAD1: ExTRI2; PMID 37567972
- GFRA3 (GDNF family receptor alpha 3): ExTRI2; PMID 29423105
- GHRHR: NTNU Curated; PMID 8625613
- GLRX: ExTRI2; PMID 15132975, 17109834
- GLUL: ExTRI2; PMID 31931041
- GPC3: ExTRI2; PMID 29935166
- GPR34: ExTRI2; PMID 19088255, 20734455
- GPX3: ExTRI2; PMID 18310450, 20405008
- GPX4: ExTRI2; PMID 21717270
- GRIA2 (glutamate ionotropic receptor AMPA type subunit 2): ExTRI2; PMID 16937413
- GRIK1: HTRI; PMID 20034404
- GRM2: ExTRI2; PMID 25378524
- GSG1: IntAct; PMID 26153859
- GSN: HTRI, DoRothEA_A; PMID 20034404
- HAND2 (heart and neural crest derivatives expressed 2): ExTRI2; PMID 31982918, 25897495
- HAS2: ExTRI2; PMID 29673760
- HCRT: ExTRI2; PMID 17360905
- HEATR6: ExTRI2; PMID 17332282, 30796653
- HHAT: ExTRI2; PMID 25889650
- HHIP (hedgehog interacting protein): ExTRI2; PMID 20070947
- HMCN1: ExTRI2; PMID 19755578
- HMGCR: ExTRI2; PMID 18850198, 18621112
- HOXB5: ExTRI2; PMID 25999793
- HOXB7: ExTRI2; PMID 21690342
- HOXB8 (homeobox B8): ExTRI2; PMID 31964707
- HPCA: ExTRI2; PMID 17504770
- HRAS (HRas proto-oncogene, GTPase): ExTRI2; PMID 10521493
- HS1BP3 (HCLS1 binding protein 3): ExTRI2; PMID 35921704
- HSD11B1: ExTRI2; PMID 23190557
- HSD11B2: ExTRI2, NTNU Curated; PMID 9931459, 31207361
- HSD17B10: ExTRI2; PMID 19422801
- HSPA2: ExTRI2; PMID 1688714
- ID3 (inhibitor of DNA binding 3): ExTRI2; PMID 30301189
- IDH2 (isocitrate dehydrogenase (NADP(+)) 2): ExTRI2; PMID 33713004
- IFNAR1: TFactS
- IGFBP2: ExTRI2; PMID 27890560
- IGHD: ExTRI2; PMID 27494228, 31703914
- IL17F: ExTRI2; PMID 32391010
- IL17RB: ExTRI2; PMID 17975144
- IL18: ExTRI2; PMID 14738448
- IL2RA: ExTRI2; PMID 28234966
- IL2RB: ExTRI2; PMID 17339440
- IREB2: ExTRI2; PMID 36442526
- ISL1: TFactS
- ITGA2: DoRothEA_A; PMID 18414489
- ITGB7: HTRI; PMID 20034404
- ITPA: HTRI; PMID 20034404
- ITPRID2: HTRI; PMID 20034404
- KAT2B: DoRothEA_A
- KAT5: ExTRI2; PMID 36572933
- KCNJ3: ExTRI2; PMID 27835900
- KDM2A: ExTRI2; PMID 37315367
- KLHL24: ExTRI2; PMID 32234386
- KLK10: ExTRI2; PMID 33064565
- KMT2E: ExTRI2; PMID 36572933
- KRT15: DoRothEA_A
- KRT18: DoRothEA_A
- KRT37: DoRothEA_A
- KRT7: ExTRI2; PMID 31636386
- KRT8: ExTRI2; PMID 31636386, 32179512
- L1CAM: ExTRI2; PMID 33818537
- LAMA1: ExTRI2; PMID 29423105
- LATS1: ExTRI2; PMID 12547149
- LGALS8: HTRI, DoRothEA_A; PMID 20034404
- LINC00160: ExTRI2; PMID 26426411
- LINC01016: ExTRI2; PMID 26426411
- LRIG2: ExTRI2; PMID 22484910
- LRP5: ExTRI2; PMID 17241106
- LY6D: ExTRI2; PMID 30137688
- MAGEA4: ExTRI2; PMID 23172894
- MAGOH: ExTRI2; PMID 28263985
- MAGOHB: ExTRI2; PMID 28263985
- MAOA: ExTRI2; PMID 8549621, 29956632
- MAP1B: ExTRI2; PMID 32234386
- MAPKAP1: ExTRI2; PMID 32873626
- MAPRE1: ExTRI2; PMID 15136563
- MB: HTRI, DoRothEA_A; PMID 20034404
- MCM10: ExTRI2; PMID 30135378
- MDC1: ExTRI2; PMID 33947745
- MET: ExTRI2; PMID 36498560
- METAP2: ExTRI2; PMID 24526833
- MGP: NTNU Curated; PMID 8319825
- MICA: ExTRI2; PMID 18728002
- MICB: ExTRI2, TRRUST, DoRothEA_A; PMID 23527639
- MIR1266 (microRNA 1266): ExTRI2; PMID 25640367
- MIR141: ExTRI2; PMID 35020952
- MIR148A: ExTRI2; PMID 25063027
- MIR17HG: ExTRI2; PMID 19706389
- MIR191: ExTRI2; PMID 23542418
- MIR196A2: ExTRI2; PMID 23250869
- MIR200A: ExTRI2; PMID 33419253, 35020952
- MIR210: ExTRI2; PMID 21738599
- MIR29A: ExTRI2; PMID 37081505
- MIR30B: ExTRI2; PMID 20732949
- MIR33A: ExTRI2; PMID 34771486
- MIR375: ExTRI2; PMID 20978187
- MIR429: ExTRI2; PMID 33419253
- MIR4306: ExTRI2; PMID 30867840
- MIRLET7A1: ExTRI2; PMID 32153563
- MMP11: ExTRI2; PMID 8244574
- MNAT1 (MNAT1 component of CDK activating kinase): ExTRI2; PMID 24072219
- MSH2 (mutS homolog 2): ExTRI2; PMID 21722527
- MSI1: ExTRI2; PMID 16300651
- MSX2: NTNU Curated; PMID 17875939
- MT1X: ExTRI2; PMID 16774941
- MT3: ExTRI2; PMID 12908821
- NAMPT: ExTRI2; PMID 23857051
- NAV1: ExTRI2; PMID 20724461
- NBPF1: HTRI, IntAct, DoRothEA_A; PMID 19376833, 26153859
- NBPF15 (NBPF member 15): HTRI, DoRothEA_A; PMID 19376833
- NBPF4: HTRI, DoRothEA_A; PMID 19376833
- NCAPH: ExTRI2; PMID 20392237
- NDUFAF4: ExTRI2; PMID 17909269
- NEK6: HTRI, DoRothEA_A; PMID 20034404
- NFKBIZ: ExTRI2; PMID 22059479
- NID2: HTRI, DoRothEA_A; PMID 20034404
- NOD1 (nucleotide binding oligomerization domain containing 1): ExTRI2; PMID 29615116
- NOL3: TFactS, DoRothEA_A
- NOTCH2NLA: HTRI; PMID 19376833
- NOTCH3: ExTRI2; PMID 30180881
- NPAS4: ExTRI2; PMID 27890560
- NR0B1: ExTRI2; PMID 13678390
- NR4A2: ExTRI2; PMID 23517088
- NUCLEOLIN: ExTRI2; PMID 18225556
- NUP210: ExTRI2; PMID 34903738
- OC90: ExTRI2; PMID 34403090
- OCLN: ExTRI2; PMID 17572644, 32303124, 17038551, 26784014
- ODF2: HTRI; PMID 20034404
- ORC6: ExTRI2; PMID 35886011
- PADI2: ExTRI2; PMID 25211228
- PARP2: ExTRI2; PMID 24072219
- PCBP2 (poly(rC) binding protein 2): ExTRI2; PMID 28263985
- PCK1: ExTRI2; PMID 28490809
- PDGFRA: ExTRI2; PMID 25884589
- PDLIM3: ExTRI2; PMID 21377852
- PENK: ExTRI2; PMID 17936613
- PES1: ExTRI2; PMID 27277576
- PHGDH: ExTRI2; PMID 36925195
- PIBF1: ExTRI2; PMID 29746019
- PIK3R3: ExTRI2; PMID 27178332
- PIN1: ExTRI2; PMID 22064478
- PIWIL2: ExTRI2; PMID 23542418
- PKIB: ExTRI2, NTNU Curated; PMID 21180879, 22791811
- PLD1: ExTRI2; PMID 24556997
- PLG: ExTRI2; PMID 25728938
- PLIN1: ExTRI2; PMID 25436723
- PLK1: ExTRI2; PMID 32337480
- PML: ExTRI2; PMID 31506431
- PNRC1: TFactS
- POFUT1: HTRI, DoRothEA_A; PMID 20034404
- POLQ: ExTRI2; PMID 24072219
- POR: ExTRI2, HTRI, DoRothEA_A; PMID 21393444, 36321415
- POU1F1 (POU class 1 homeobox 1): ExTRI2; PMID 8839350
- POU3F1: ExTRI2; PMID 8948648
- POU4F2: ExTRI2; PMID 21241485
- PPAT: ExTRI2; PMID 30463022
- PPID: ExTRI2; PMID 10718488
- PPP5C: ExTRI2; PMID 11331294
- PRDM2: ExTRI2; PMID 16356493
- PRKCB (protein kinase C beta): ExTRI2; PMID 10221776
- PRMT1: ExTRI2; PMID 31452712
- PRP4K: ExTRI2; PMID 26712520, 35281802
- PRSS8: ExTRI2; PMID 25351113
- PRUNE1: HTRI; PMID 19376833
- PSG1: TFactS, DoRothEA_A
- PTCH1: ExTRI2; PMID 19414322, 17109907
- PTCRA: ExTRI2; PMID 12149645
- PTGER1: ExTRI2; PMID 22257560
- PTGER3: ExTRI2; PMID 22257560
- PTH: ExTRI2; PMID 14506618
- PTPRC (protein tyrosine phosphatase receptor type C): ExTRI2; PMID 32170460
- PTPRN2: ExTRI2; PMID 29423105
- PUM1: ExTRI2; PMID 23720140
- PVT1 (Pvt1 oncogene): ExTRI2; PMID 37009655
- PWP1: HTRI; PMID 20034404
- RAB25: ExTRI2; PMID 25351113
- RBCK1: ExTRI2; PMID 34094957
- RBM14: ExTRI2; PMID 24567374
- RECQL: ExTRI2; PMID 33468559
- REN: ExTRI2, DoRothEA_A; PMID 19372194, 2217188, 12160199
- RFX1: ExTRI2; PMID 29510665
- RGN: ExTRI2; PMID 19347872
- RGPD2: ExTRI2; PMID 34903738
- RLN2: ExTRI2; PMID 19416221
- RMRP (RNA component of mitochondrial RNA processing endoribonuclease): ExTRI2; PMID 35143945
- RN7SL1: ExTRI2; PMID 35143945
- RNASEH2A: ExTRI2; PMID 32509219
- RNF130: ExTRI2; PMID 33451134
- RPA3: ExTRI2; PMID 24072219
- RPS6KA2: ExTRI2; PMID 18824559
- RUNX3: ExTRI2; PMID 25975905
- RXFP1: ExTRI2; PMID 19416185
- SCFD2: ExTRI2; PMID 32213542
- SDC3: ExTRI2; PMID 11024013
- SEC61B: HTRI, DoRothEA_A; PMID 20034404
- SELP: ExTRI2; PMID 9094987
- SERGEF (secretion regulating guanine nucleotide exchange factor): ExTRI2; PMID 30379725
- SERPINA1 (serpin family A member 1): ExTRI2; PMID 26158350
- SERPINC1: ExTRI2; PMID 23786776
- SETD1A: ExTRI2; PMID 30191958
- SF3B1 (splicing factor 3b subunit 1): ExTRI2; PMID 29383138
- SGCB: HTRI; PMID 20034404
- SHCBP1: ExTRI2; PMID 35886011
- SLC12A2 (solute carrier family 12 member 2): ExTRI2; PMID 33101193
- SLC12A5: ExTRI2; PMID 33101193
- SLC17A6 (solute carrier family 17 member 6): ExTRI2; PMID 31272713
- SLC22A12: ExTRI2; PMID 33368618
- SLC26A4: ExTRI2; PMID 35832691
- SLC40A1: ExTRI2; PMID 36442526
- SLC6A14: ExTRI2; PMID 21771784
- SLC7A2: ExTRI2; PMID 32234386
- SLC8A1: DoRothEA_A
- SLC8A2: DoRothEA_A
- SLC8A3: DoRothEA_A
- SLCO2B1: ExTRI2; PMID 25857231
- SLIT2: ExTRI2; PMID 29423105
- SLIT3: ExTRI2; PMID 25051436
- SMARCA2: DoRothEA_A
- SMPD3: ExTRI2; PMID 37252969
- SOCS2: ExTRI2; PMID 23542418
- SOX4: ExTRI2; PMID 27072133
- SOX6: ExTRI2; PMID 34858468
- SP1 (Sp1 transcription factor): TRRUST, TFactS, DoRothEA_A; PMID 19652226
- SP3: DoRothEA_A
- SPARC: HTRI, DoRothEA_A; PMID 20034404
- SPATA2: HTRI, DoRothEA_A; PMID 20034404
- SPTBN1: ExTRI2; PMID 34638643
- SRY: ExTRI2; PMID 13678390
- ST6GALNAC1: ExTRI2; PMID 20724461
- STAT1: ExTRI2; PMID 16797503
- STAT5B (signal transducer and activator of transcription 5B): ExTRI2; PMID 36605480
- STMN1: ExTRI2; PMID 23618950
- SUZ12: ExTRI2; PMID 22184065
- SVEP1: ExTRI2; PMID 17139625, 22265959
- SYF2: ExTRI2; PMID 3199814
- SYN1: ExTRI2; PMID 37240356, 19896987
- SYNE1: ExTRI2; PMID 31504407
- SYNPO (synaptopodin): ExTRI2; PMID 24076016
- TCF21: ExTRI2; PMID 33817801
- TCF3: ExTRI2; PMID 19822014
- TDO2: IntAct; PMID 25453901
- TERF2IP: ExTRI2; PMID 36572933
- TF: HTRI; PMID 12459033
- TFF3: ExTRI2; PMID 18991936, 37086619
- TIMELESS: ExTRI2; PMID 17909269
- TIMMDC1: HTRI; PMID 20034404
- TIMP1: ExTRI2; PMID 34374249, 33064565, 23205744, 19383343
- TIMP3: ExTRI2; PMID 19799609
- TIPARP: ExTRI2; PMID 33799807
- TMEM37: ExTRI2; PMID 9554467
- TNIP1: IntAct, DoRothEA_A; PMID 25303530
- TP53INP1: ExTRI2; PMID 30855679
- TRDMT1: ExTRI2; PMID 32547604
- TRH: HTRI, DoRothEA_A; PMID 20034404
- TRIM39 (tripartite motif containing 39): ExTRI2; PMID 35174936
- TRIM4: ExTRI2; PMID 35843886
- TRIM47: ExTRI2; PMID 34433666
- TRPC1: ExTRI2; PMID 32415497
- TRPM6: ExTRI2; PMID 19329436
- TSLP: ExTRI2; PMID 32303124
- TTF1: ExTRI2; PMID 22227247
- TTK (TTK protein kinase): ExTRI2; PMID 24462521
- TUBB3: ExTRI2; PMID 37240356
- TYMS: ExTRI2, HTRI, TRRUST, DoRothEA_A; PMID 10875244, 25873048
- TYR: ExTRI2; PMID 29104663, 16676322
- TYRP1: ExTRI2; PMID 29104663
- UBE2L3: TFactS
- UBE2V2: ExTRI2; PMID 24072219
- UBFD1: ExTRI2; PMID 37922573
- UCN (urocortin): ExTRI2; PMID 16672665
- USF2: ExTRI2; PMID 26453052
- USP1: ExTRI2; PMID 36859733, 33123289
- VASP: ExTRI2; PMID 30806044
- VGLL4: ExTRI2; PMID 37352117
- WNT2: ExTRI2; PMID 14533014
- WNT7A: ExTRI2, DoRothEA_A; PMID 16534752, 16551644
- WT1: ExTRI2; PMID 34845427
- XBP1 (X-box binding protein 1): ExTRI2; PMID 25347741, 21297881
- XCL2: HTRI; PMID 20034404
- YBX2: ExTRI2; PMID 28263985
- YWHAQ (tyrosine 3-monooxygenase/tryptophan 5-monooxygenase activation protein theta): TRRUST, DoRothEA_A; PMID 22329840
- ZMYND8: IntAct, DoRothEA_A; PMID 26153859, 18414489

Regulator: ESR1 (estrogen receptor 1)
